cardiolipin biosynthesis III (PWY0-1545)

Organism: Pseudomonas aeruginosa PAO1
Source: PAMDB

Proteins:
CDP-diacylglycerol--glycerol-3-phosphate 3-phosphatidyltransferase (pgsA, PA2584); Phosphatidylglycerophosphatase A (pgpA, PA4050)

Metabolites:
Hydrogen ion; Water; phosphate; ethanolamine; sn-glycerol 3-phosphate; CMP